EMC1 (SGD:S000000550)
Organism: Saccharomyces cerevisiae S288C
Type: Gene Ontology causal activity model

Annotated activities:
- EMC1 acts in protein folding in endoplasmic reticulum [high throughput genetic interaction phenotypic: PMID 19325107]
Other statements:
- EMC1 (located in endoplasmic reticulum) [high throughput direct assay: PMID 26928762]
- EMC1 (part of EMC complex) [direct assay: PMID 19325107]